Benzoate degradation in Pseudomonas putida
Subsystem of Nogales2020 - Genome-scale metabolic network of Pseudomonas putida (iJN1462) (BioModels BIOMD0000001093), a genome-scale metabolic model of Pseudomonas putida. It holds 18 reactions and 34 genes.
The model assigns no subsystems; reactions are grouped by the KEGG pathway of their KEGG reaction, so a group may be only a fragment of its pathway.

- 4-Hydroxy-2-oxopentanoate -> Acetaldehyde + Pyruvate in the cytosol. 4-hydroxy-2-oxopentanoate aldolase (EC 4.1.3.39, 4.1.2.n4), encoded by pWW0_092. KEGG R00750; MetaNetX MNXR100679.
- Acetaldehyde + CoA + NAD+ <-> Acetyl-CoA + H+ + NADH in the cytosol. Acetaldehyde dehydrogenase (acetylating) (EC 1.2.1.10), encoded by pWW0_093. Rhea 23290, 23291; KEGG R00228; MetaNetX MNXR95210.
- 2 Acetyl-CoA <-> Acetoacetyl-CoA + CoA in the cytosol. Acetyl-CoA C-acetyltransferase (EC 2.3.1.9), encoded by fadA [PP_2051] or yqeF [PP_4636] or bktB [PP_3754]. Rhea 21038, 21037; KEGG R00238; MetaNetX MNXR95194.
- Acetoacetyl-CoA + CoA -> 2 Acetyl-CoA in the cytosol. 3-ketoacyl-CoA thiolase (EC 2.3.1.9), encoded by pcaF-II [PP_2137] or PP_2215. Rhea 21038, 21037; KEGG R00238; MetaNetX MNXR95194.
- Benzoate + H+ + NADH + O2 -> Cis-1,2-Dihydroxycyclohexa-3,5-diene-1-carboxylate + NAD+ in the cytosol. Benzoate 1,2-dioxygenase (EC 1.14.12.10), encoded by (pWW0_102 and pWW0_101 and pWW0_100) or (benA [PP_3161] and benB [PP_3162] and benC [PP_3163]). Rhea 12635, 12636; KEGG R05621; MetaNetX MNXR96359.
- Cis-1,2-Dihydroxycyclohexa-3,5-diene-1-carboxylate + NAD+ -> Catechol + CO2 + NADH in the cytosol. 1,2-dihydrodihydroxybenzoate dehydrogenase (EC 1.3.1.25), encoded by benD [PP_3164] or pWW0_099. Rhea 11560, 11561; KEGG R00813; MetaNetX MNXR96366.
- Catechol + O2 -> 2-Hydroxymuconate semialdehyde in the cytosol. Catechol 2 3 dioxygenase (EC 1.13.11.2), encoded by pWW0_097. Rhea 17340, 17339; KEGG R00816; MetaNetX MNXR96456.
- 2-Hydroxymuconate semialdehyde + H2O + NAD+ -> 2-Hydroxymuconate + 3 H+ + NADH in the cytosol. 2 Hydroxymuconate semialdehyde (EC 1.2.1.85), encoded by pWW0_096. Rhea 34222, 34220; KEGG R02762; MetaNetX MNXR126712.
- 2-Hydroxymuconate <-> 4-oxalocrotonate in the cytosol. 4 oxalocrotonate tautomerase (EC 5.3.2.6), encoded by pWW0_090 or PP_2504. Rhea 32212, 32211; KEGG R03966; MetaNetX MNXR126540.
- Catechol + O2 -> Cis,cis-Muconate + 2 H+ in the cytosol. Catechol 1,2-dioxygenase; (EC 1.13.11.1), encoded by catA-II [PP_3166] or catA-I [PP_3713]. Rhea 23855, 23852; KEGG R00817; MetaNetX MNXR96458.
- (S)-3-Hydroxybutanoyl-CoA <-> Crotonoyl-CoA + H2O in the cytosol. 3-hydroxyacyl-CoA dehydratase (3-hydroxybutanoyl-CoA) (EC 4.2.1.150, 4.2.1.17, 4.2.1.55), encoded by PP_2217 or fadB [PP_2136]. Rhea 26559, 26558; KEGG R03026; MetaNetX MNXR97883.
- 4-Hydroxybenzoate + H+ + NADPH + O2 -> 3,4-Dihydroxybenzoate + H2O + NADP+ in the cytosol. 4 hydroxybenzoate NADPHoxygen oxidoreductase  3 hydroxylating (EC 1.14.13.33, 1.14.13.2), encoded by pobA [PP_3537]. Rhea 19480, 19478; KEGG R01298; MetaNetX MNXR95009.
- 3,4-Dihydroxybenzoate + O2 -> Cis,cis-Butadiene-1,2,4-tricarboxylate + 2 H+ in the cytosol. Protocatechuate 3 4 dioxygenase (EC 1.13.11.3), encoded by pcaG [PP_4655] and pcaH [PP_4656]. Rhea 10084, 10086; KEGG R01631; MetaNetX MNXR102399.
- Cis,cis-Butadiene-1,2,4-tricarboxylate + H+ -> 4-Carboxymuconolactone in the cytosol. 3 carboxy cis cis muconate cycloisomerase (EC 5.5.1.2), encoded by pcaB [PP_1379]. Rhea 23659, 23658; KEGG R03307; MetaNetX MNXR101765.
- 4-Carboxymuconolactone + H+ -> 5-Oxo-4,5-dihydrofuran-2-acetate + CO2 in the cytosol. 4-CARBOXYMUCONOLACTONE-DECARBOXYLASE-RXN (EC 4.1.1.44), encoded by pcaC [PP_1381] or PP_3648. KEGG R03470; MetaNetX MNXR94999.
- 5-Oxo-4,5-dihydrofuran-2-acetate + H2O -> 3-Oxoadipate + H+ in the cytosol. 3-oxoadipate enol-lactone hydrolase (EC 3.1.1.24), encoded by pcaD [PP_1380]. Rhea 10184, 10185; KEGG R02991; MetaNetX MNXR102247.
- 3-Oxoadipate + Succinyl-CoA -> 3-Oxoadipyl-CoA + Succinate in the cytosol. 3-oxoadipate CoA-transferase (EC 2.8.3.6), encoded by pcaI [PP_3951] and pcaJ [PP_3952]. Rhea 12048, 12051; KEGG R02990; MetaNetX MNXR94940.
- CoA + 3-Oxoadipyl-CoA -> Acetyl-CoA + Succinyl-CoA in the cytosol. 3-oxoadipyl-CoA thiolase (EC 2.3.1.16, 2.3.1.174), encoded by paaJ [PP_3280] or pcaF-I [PP_1377]. Rhea 19482, 19483; KEGG R00829; MetaNetX MNXR94967.